Reaction: H2O + 2-Oxoglutarate + Hexacyanoferrate(III) <-> CO2 + Succinate + Hexacyanoferrate(II) (SABIO-RK)

Azotobacter vinelandii: dihydrolipoyl dehydrogenase (EC 1.2.4.2 2.3.1.61 1.8.1.4), sucA (P20707), sucB (P20708), P18925, P18925. Source: Kinetic properties of the 2-oxoglutarate dehydrogenase complex from Azotobacter vinelandii. Evidence for the formation of a precatalytic complex with 2-oxoglutarate (PMID 10848975).
  - 2-Oxoglutarate + H2O + Hexacyanoferrate(III) => Succinate + Hexacyanoferrate(II) + CO2; pH 6.3, 25 °C; Km(2-Oxoglutarate) 4.4e-05 ± 3e-06 mg/ml, Vmax 3.5e-05 ± 5e-06 mol s^-1 g^-1, concentration(Hexacyanoferrate(III)) 0.0008 M, concentration(2-Oxoglutarate) 0.001 M
  - H2O + 2-Oxoglutarate + Hexacyanoferrate(III) => Hexacyanoferrate(II) + CO2 + Succinate; inhibited by Oxomalonate; IC50(Oxomalonate) 0.003 M, concentration(Ferricyanide) 0.0008 M, concentration(2-Oxoglutarate) 2e-05 M
  - 2-Oxoglutarate + H2O + Hexacyanoferrate(III) => Succinate + CO2 + Hexacyanoferrate(II); inhibited by Succinate; concentration(2-Oxoglutarate) 2e-05 M, IC50(Succinate) 0.0009 M, concentration(Ferricyanide) 0.0008 M
  - 2-Oxoglutarate + H2O + Hexacyanoferrate(III) => Hexacyanoferrate(II) + CO2 + Succinate; inhibited by Fumarate; IC50(Fumarate) 0.004 M, concentration(Ferricyanide) 0.0008 M, concentration(2-Oxoglutarate) 2e-05 M
  - H2O + 2-Oxoglutarate + Hexacyanoferrate(III) => CO2 + Hexacyanoferrate(II) + Succinate; inhibited by Oxomalonate; concentration(2-Oxoglutarate) 0.0002 M, IC50(Oxomalonate) 0.007 M, concentration(Ferricyanide) 0.0008 M
  - Hexacyanoferrate(III) + 2-Oxoglutarate + H2O => CO2 + Hexacyanoferrate(II) + Succinate; inhibited by Succinate; concentration(Ferricyanide) 0.0008 M, concentration(2-Oxoglutarate) 0.0002 M, IC50(Succinate) 0.0039 M
  - Hexacyanoferrate(III) + 2-Oxoglutarate + H2O => CO2 + Succinate + Hexacyanoferrate(II); inhibited by Malonate; concentration(2-Oxoglutarate) 0.0002 M, IC50(Malonate) 0.0027 M, concentration(Ferricyanide) 0.0008 M
  - 2-Oxoglutarate + H2O + Hexacyanoferrate(III) => Hexacyanoferrate(II) + Succinate + CO2; inhibited by Fumarate; concentration(2-Oxoglutarate) 0.0002 M, IC50(Fumarate) 0.019 M, concentration(Ferricyanide) 0.0008 M
Azotobacter vinelandii: dihydrolipoyl dehydrogenase (EC 1.2.4.2 2.3.1.61 1.8.1.4), sucA (P20707), sucB (P20708), P18925, sucA (P20707). Source: Kinetic properties of the 2-oxoglutarate dehydrogenase complex from Azotobacter vinelandii. Evidence for the formation of a precatalytic complex with 2-oxoglutarate (PMID 10848975).
  - Hexacyanoferrate(III) + 2-Oxoglutarate + H2O => Succinate + CO2 + Hexacyanoferrate(II); inhibited by Oxaloacetate; concentration(Ferricyanide) 0.0008 M, IC50(Oxaloacetate) 0.00055 M, concentration(2-Oxoglutarate) 2e-05 M
  - H2O + 2-Oxoglutarate + Hexacyanoferrate(III) => CO2 + Hexacyanoferrate(II) + Succinate; inhibited by Glyoxylate; concentration(2-Oxoglutarate) 0.0002 M, IC50(Glyoxylate) 0.007 M, concentration(Ferricyanide) 0.0008 M
  - H2O + Hexacyanoferrate(III) + 2-Oxoglutarate => CO2 + Hexacyanoferrate(II) + Succinate; inhibited by Pyridine 2,5-dicarboxylate; IC50(Pyridine 2,5-dicarboxylate) 0.006 M, concentration(2-Oxoglutarate) 0.0002 M, concentration(Ferricyanide) 0.0008 M
  - 2-Oxoglutarate + H2O + Hexacyanoferrate(III) => Hexacyanoferrate(II) + CO2 + Succinate; inhibited by Glutarate; IC50(Glutarate) 0.013 M, concentration(Ferricyanide) 0.0008 M, concentration(2-Oxoglutarate) 0.0002 M
  - H2O + 2-Oxoglutarate + Hexacyanoferrate(III) => CO2 + Hexacyanoferrate(II) + Succinate; inhibited by Maleate; IC50(Maleate) 0.0013 M, concentration(Ferricyanide) 0.0008 M, concentration(2-Oxoglutarate) 0.0002 M
Azotobacter vinelandii: dihydrolipoyl dehydrogenase (EC 1.2.4.2 2.3.1.61 1.8.1.4), sucA (P20707), sucB (P20708), P18925, sucB (P20708). Source: Kinetic properties of the 2-oxoglutarate dehydrogenase complex from Azotobacter vinelandii. Evidence for the formation of a precatalytic complex with 2-oxoglutarate (PMID 10848975).
  - 2-Oxoglutarate + H2O + Hexacyanoferrate(III) => CO2 + Succinate + Hexacyanoferrate(II); inhibited by N-Oxaloglycine; IC50(N-Oxaloglycine) 0.00045 M, concentration(2-Oxoglutarate) 2e-05 M, concentration(Ferricyanide) 0.0008 M
  - 2-Oxoglutarate + H2O + Hexacyanoferrate(III) => Hexacyanoferrate(II) + CO2 + Succinate; inhibited by Glyoxylate; concentration(Ferricyanide) 0.0008 M, IC50(Glyoxylate) 0.007 M, concentration(2-Oxoglutarate) 2e-05 M
  - H2O + Hexacyanoferrate(III) + 2-Oxoglutarate => CO2 + Hexacyanoferrate(II) + Succinate; inhibited by 3-Oxoglutarate; concentration(2-Oxoglutarate) 2e-05 M, concentration(Ferricyanide) 0.0008 M, IC50(3-Oxoglutarate) 0.0015 M
  - 2-Oxoglutarate + H2O + Hexacyanoferrate(III) => CO2 + Hexacyanoferrate(II) + Succinate; inhibited by Pyridine 2,5-dicarboxylate; concentration(2-Oxoglutarate) 2e-05 M, IC50(Pyridine 2,5-dicarboxylate) 0.005 M, concentration(Ferricyanide) 0.0008 M
  - H2O + 2-Oxoglutarate + Hexacyanoferrate(III) => Succinate + CO2 + Hexacyanoferrate(II); inhibited by Glutarate; concentration(Ferricyanide) 0.0008 M, concentration(2-Oxoglutarate) 2e-05 M, IC50(Glutarate) 0.005 M
  - 2-Oxoglutarate + H2O + Hexacyanoferrate(III) => CO2 + Hexacyanoferrate(II) + Succinate; inhibited by Malonate; concentration(Ferricyanide) 0.0008 M, IC50(Malonate) 0.0009 M, concentration(2-Oxoglutarate) 2e-05 M
  - H2O + 2-Oxoglutarate + Hexacyanoferrate(III) => CO2 + Hexacyanoferrate(II) + Succinate; inhibited by Maleate; concentration(Ferricyanide) 0.0008 M, IC50(Maleate) 0.00035 M, concentration(2-Oxoglutarate) 2e-05 M
  - H2O + 2-Oxoglutarate + Hexacyanoferrate(III) => Hexacyanoferrate(II) + Succinate + CO2; inhibited by N-Oxaloglycine; concentration(2-Oxoglutarate) 0.0002 M, IC50(N-Oxaloglycine) 0.0007 M, concentration(Ferricyanide) 0.0008 M
  - Hexacyanoferrate(III) + H2O + 2-Oxoglutarate => Hexacyanoferrate(II) + CO2 + Succinate; inhibited by Oxaloacetate; concentration(2-Oxoglutarate) 0.0002 M, IC50(Oxaloacetate) 0.0006 M, concentration(Ferricyanide) 0.0008 M
  - 2-Oxoglutarate + H2O + Hexacyanoferrate(III) => Hexacyanoferrate(II) + Succinate + CO2; inhibited by 3-Oxoglutarate; concentration(Ferricyanide) 0.0008 M, IC50(3-Oxoglutarate) 0.0021 M, concentration(2-Oxoglutarate) 0.0002 M
Mycobacterium smegmatis: 2-oxoglutarate decarboxylase (EC 4.1.1.71), kgd (A0R2B1). Source: Regulation of glutamate metabolism by protein kinases in mycobacteria (PMID 19019160).
  - Hexacyanoferrate(III) + H2O + 2-Oxoglutarate => Hexacyanoferrate(II) + CO2 + Succinate; cofactor Thiamine diphosphate, Mg2+; recombinant; pH 6.5, 37 °C; concentration(unknown compound) 2.86e-07 M, concentration(Hexacyanoferrate(III)) 0.001 M, concentration(Thiamine diphosphate) 0.0003 M, Km(2-Oxoglutarate) 0.00054 M, concentration(2-Oxoglutarate) 0.0001 to 0.003 M, concentration(Mg2+) 0.001 M, Vmax 1.15e-05 mol s^-1 g^-1, kcat 1.6 s^-1
Mycobacterium smegmatis: 2-oxoglutarate decarboxylase (EC 4.1.1.71), garA (P9WJA9), kgd (A0R2B1). Source: Regulation of glutamate metabolism by protein kinases in mycobacteria (PMID 19019160).
  - 2-Oxoglutarate + Hexacyanoferrate(III) + H2O => Succinate + Hexacyanoferrate(II) + CO2; inhibited by GarA; cofactor Mg2+, Thiamine diphosphate
  values for wildtype, pH 6.5, 37.0 °C: Km(2-Oxoglutarate) 0.00054 M, kcat(2-Oxoglutarate) 1.6 s^-1
Rattus norvegicus: oxoglutarate dehydrogenase (succinyl-transferring) (EC 1.2.4.2).
  - H2O + 2-Oxoglutarate + Hexacyanoferrate(III) => CO2 + Hexacyanoferrate(II) + Succinate; rate law Michaelis-Menten; 37 °C; concentration(Al3+) 2e-05 M, Km(2-Oxoglutarate) 3.4e-07 M, Vmax 9.25e-11 mol/s
  - H2O + 2-Oxoglutarate + Hexacyanoferrate(III) => Succinate + CO2 + Hexacyanoferrate(II); rate law Michaelis-Menten; 37 °C; Vmax 9.25e-11 mol/s, Km(2-Oxoglutarate) 3.9e-07 M